Relations of Homo sapiens OR7E85BP in Comparative Toxicogenomics Database, through Pathway Commons

OR7E85BP is affected by 2-palmitoylglycerol [PMID 37199045].